Variant: LSS deficiency
KEGG variant 4047v1, Homo sapiens
Type: Loss of function
Gene: LSS  lanosterol synthase

Variations
mutations; OmimVar: 600909

Networks
Cholesterol biosynthesis (nt06034)

Diseases
Alopecia-mental retardation syndrome (H02303)

References
Besnard T et al. Biallelic pathogenic variants in the lanosterol synthase gene LSS involved in the cholesterol biosynthesis cause alopecia with intellectual disability, a rare recessive neuroectodermal syndrome. Genet Med 21:2025-2035 (2019) doi:10.1038/s41436-019-0445-x
